AKT(PKB)-TOR signaling ( Insulin receptor signaling (D. melanogaster) )

Organism: Drosophila melanogaster
Source: INOH (Pathway Commons 12) MI0034174

Contains the pathways:
- AKT(PKB) activation signaling ( Insulin receptor signaling (D. melanogaster) ) (followed by: ; )

References, PMID: 18226095, 17412594

Steps in order:

(1) Activation
Reaction: dTOR (mTor) => dTOR_act (mTor)
Location: cytosol
References, PMID: 17139322, 17412549
Followed by: step 5, step 2

(2) Phosphorylation reaction
Reaction: 4EBP (Thor) => 4EBP_p (Thor) {phosphorylated at 37, phosphorylated at 46}
Location: cytosol
Catalysed by: dTOR_act (mTor)
References, PMID: 17373657, 17412594, 14645523
Followed by: step 3

(3) Dissociation
Reaction: deIF4E:d4EBP_p => 4EBP_p (Thor) {phosphorylated at 46, phosphorylated at 37} + deIF4E (eIF4E1)
Location: cytosol
Where:
  deIF4E:d4EBP_p = complex of deIF4E (eIF4E1), 4EBP_p (Thor) {phosphorylated at 37, phosphorylated at 46}
References, PMID: 17412594, 14645523, 16055649
Followed by: step 4

(4) Binding
Reaction: deIF4E (eIF4E1) + deIF4G (eIF4G1) + deIF4A => deIF4F
Location: cytosol
Where:
  deIF4F = complex of deIF4A, deIF4E (eIF4E1), deIF4G (eIF4G1)
References, PMID: 16246166, 16055649

(5) Phosphorylation reaction
Reaction: dS6K => dS6K_p {phosphorylated}
Location: cytosol
Catalysed by: dTOR_act (mTor)
References, PMID: 18306429, 17908555, 17373657

(6) Binding
Reaction: Melted [plasma membrane (intrinsic to internal side of plasmamembrane)] + dTSC1 [cytosol] => Melted:dTSC1:dTSC2 complex [plasma membrane]
Where:
  Melted:dTSC1:dTSC2 complex = complex of Melted, dTSC1:dTSC2 complex {form 1}
  dTSC1:dTSC2 complex {form 1} = complex of dTSC1, dTSC2 (gig)
References, PMID: 16469695, 18291711, 17908555, 16054033, 17419990
Followed by: step 7

(7) Phosphorylation reaction
Reaction: dTSC2 (gig) => dTSC2_p (gig) {phosphorylated at 1518, phosphorylated at 924}
Location: plasma membrane (extrinsic to internal side of plasma membrane)
Catalysed by: PKB_p (Akt) {phosphorylated}
References, PMID: 17419990, 16516475, 18466115, 17412594

(8) Dephosphorylation
Reaction: PIP3 => PIP2
Location: plasma membrane (intrinsic to internal side of plasmamembrane)
Catalysed by: dPTEN [cytosol]
Where:
  PIP3 = 1-phosphatidyl-1D-myo-inositol 3,4,5-trisphosphate
  PIP2 = 1-phosphatidyl-1D-myo-inositol 4,5-bisphosphate
References, PMID: 17412549, 18226095, 17373657

(9) Gdp-gtp exchange
Reaction: dRheb:GDP => dRheb:GTP
Location: cytosol
Regulated by: TCTP
Where:
  dRheb:GDP = complex of dRheb, GDP
  dRheb:GTP = complex of dRheb, GTP
References, PMID: 19262129, 18466115, 17301792
Followed by: step 10

(10) Gtpase reaction
Reaction: GTP => GDP
Location: cytosol
Catalysed by: dRheb
Regulated by: dTSC2 (gig)
References, PMID: 15780592, 18466115
Followed by: step 9

Members (sub-pathways included) (15): Akt, Pdk1, Pi3K92E, Pten, Rheb, S6k, Tctp, Thor, Tsc1, eIF4A, eIF4E1, eIF4G1, gig, mTor, melt
Homo sapiens genes: PDPK1